References for The Quiver/Sleepless//Dreammist (QSD) Family (TC 8.A.231)
============================================================

Barlow, I.L., E. Mackay, E. Wheater, A. Goel, S. Lim, S. Zimmerman, I. Woods, D.A. Prober, and J. Rihel. (2023). The zebrafish mutant implicates sodium homeostasis in sleep regulation. Elife 12:.
Wu, M., C.Z. Liu, and W.J. Joiner. (2016). Structural Analysis and Deletion Mutagenesis Define Regions of QUIVER/SLEEPLESS that Are Responsible for Interactions with Shaker-Type Potassium Channels and Nicotinic Acetylcholine Receptors. PLoS One 11: e0148215.